Candidate Homo sapiens genes, from OCR of the figure and alias matching: TRA, MFAP1, ENTPD1, TRD, NT5E, TRG, TRB, GPI

Caption: The CD39/CD73 pathway modulates regulatory T cell (Treg) activity. The activation of T cell receptor (TCR), expressed on Tregs, induces CD39 activity. This increment of ATP-metabolizing activity is critical for the immunosuppressive activity of Tregs because it facilitates the pericellular generation of adenosine, a substantial component of the immunosuppressive and anti-inflammatory functions of Tregs. The inhibitory action of Treg-derived adenosine can be ascribed to the activation of A2A receptors expressed on T effector cells, which undergo reduced immune activity. In addition, adenosine generation triggers a self-reinforcing loop of Treg functions because the stimulation of A2A receptors expressed on these cells elicits their expansion and increases their immunoregulatory activity. (Reproduced from [], with permission from Elsevier)
Paper: Purinergic signalling and immune cells. Geoffrey Burnstock, et al. Purinergic Signal. 2014 Dec;10(4):529-564. PMC4272370, Fig. 6
Pathway figure: The CD39/CD73 pathway modulates regulatory T cell (Treg) activity
